Text mining of the figure suggests these Homo sapiens genes: SLC2A4, IRS1, PIK3CA, PIK3CG, PIK3R3, PIK3R4, PIK3CB, PIK3CD, PIK3R5, PIK3R6, AKT2, AKT3, AKT1, MAPK14, MAPK3, MAPK8, MAPK11, MAPK13, MAPK12, MAPK1, MAPK9, MAPK10, TBC1D4

Caption: Insulin resistance is not due to a generalized impairment in insulin signaling. A: Insulin stimulates a signaling cascade via Akt kinase to regulate biological processes, such as lipolysis, protein synthesis, and glucose transport, the latter via GLUT4 translocation to the plasma membrane. See the main text for additional details. Only a small percentage of the total phosphorylatable pool of Akt is required to maximally regulate downstream biological processes. Insulin-regulated glucose transport is selectively impaired in common insulin resistance, while other insulin-regulated processes in the same cell are less affected. We refer to this as cis selective insulin resistance. B: Analysis of studies examining insulin signaling in the muscles of insulin-resistant subjects that underwent a hyperinsulinemic-euglycemic clamp. The phosphorylation or activity of signaling elements upstream of Akt (IR, IRS1, PI3K), at Akt (Akt), and downstream of Akt (Akt substrates, glycogen synthase) are expressed as a percentage of values from healthy control subjects. Circles of the same color represent data within a single study; reference numbers are included within the circles. References () and () (green circles) highlight that defects earlier in the pathway are often not translated downstream.
Paper: Muscle and adipose tissue insulin resistance: malady without mechanism?. Daniel J. Fazakerley, et al. J Lipid Res. 2019 Oct;60(10):1720-1732. PMC6795081, Fig. 1
Pathway figure: Insulin resistance is not due to a generalized impairment in insulin signaling
